Arginine methylation negatively regulates the anti-viral response
Cellular pathways influenced by protein arginine methylation: Implications for cancer. Jian Xu, et al. Mol Cell. ;81(21):4357-4368. PMC8571027, F4

A. Methylation of IFI16 (interferon gamma inducible protein 16) and cGAS (Cyclic GMP-AMP synthase) by PRMT5 inhibits the cGAS/STING (Stimulator of Interferon genes) pathway. PRMT5 also negatively regulates the transcription of NLRC5 (NLR family CARD domain containing 5), a crucial transactivator of MHC (major histocompatibility complex) class genes.B. PRMT7 inhibits RIG-I-like receptors (retinoic acid-inducible gene-I-like receptors, RLRs), MDA5 (melanoma differentiation-associated gene 5), MAVS (mitochondrial antiviral signaling protein) and dsRNA ERV (Endogenous retrovirus) repetitive sequences to inhibit RIG-I signaling. PRMT3 and PRMT6 also inhibit this pathway preventing IRF-3 (Interferon regulatory factor 3) induced type I interferons.

Automatic matches of the figure's words to Homo sapiens gene names (unchecked): NLRC5, PRMT5, IFI16, CGAS, TBK1, IRF3, PRMT7, PRMT3, PRMT6, MAVS
